TRIM26: innate immunity interactions
Curated in InnateDB. Organism: Homo sapiens.

RNF2 (RING1B) physically associates with TRIM26 (physical association). anti bait coimmunoprecipitation, epithelial cell, prostate gland, PMID 24457600